Caption: Tumor antigen processing and presentation: This model demonstrates that there are many types of proteins or glycoproteins expressed by tumor cells that can be recognized by T cells of the immune system. The tertiary structure of the surface mucins or surface glycoproteins that are the product of reactivated embryonic genes, or the tertiary structure of over-expressed growth factor receptors such as HER-2/neu, can be recognized by soluble antibodies secreted by B cells. However, these same proteins or glycoproteins can be internalized into endocytic vacuoles, and then traf ficked either into the lysosomal antigen processing pathway to generate MHC class II bound tumor antigens via the exogenous pathway or into the cytoplasm where they will be degraded into MHC class I bound tumor antigens via the endogenous pathway. Tumor cells do not usually express MHC class II. Therefore, most tumor antigens will not be presented for MHC class II presentation to CD4+ helper T cells. However, the surface tumor antigens that will enter the cytoplasm will be degraded into small peptide fragments by the proteasomes (a, b). The small peptide fragments will then be transported into the endoplasmic reticulum (ER) where they will bind to MHC class I (c ) and subsequently be presented on the tumor’s surface bound to MHC class I molecules, and recognized by the cytotoxic T cell (d) tumor’s surface bound to MHC class I molecules, and recognized by the cytotoxic T cell (d). Any protein within a tumor cell, whether it is presented on the cell surface, expressed in the nucleus, cytoplasm, or endoplasmic reticulum, can gain access to the cytoplasm for processing and presentation on MHC class I molecules and be recognized by cytotoxic T cells. B2M beta-2 microglobulin, TAP transporter associated with antigen processing.
Paper: Development of a Cytokine-Modified Allogeneic Whole Cell Pancreatic Cancer Vaccine. Dan Laheru, et al. Methods Mol Biol. ;980:175-203. PMC4632967, F1
Pathway figure: Tumor antigen processing and presentation: This model demonstrates that there are many types of proteins or glycoproteins expressed by tumor cells that can be recognized by T cells of the immune system
